LtbR regulon
Arthrobacter aurescens TC1, RegPrecise 3

Biological process: Leucine biosynthesis
Regulator family: IclR
Regulator locus tag: AAur_2487
Regulog: LtbR - Micrococcineae
Regulator type: Transcription factor
Regulation mode: repressor
Size: 4 genes in 3 operons
Method: comparative genomics reconstruction; positions are relative to the first gene's start codon

Regulated operons:
- PF00324. Site: CGTCTCACTATCTGGGATA at -93 (score 5). Genes: PF00324 (AAur_3061): Predicted amino acid permease.
- ltbR. Site: CATCTCAGATATTGAGACG at -11 (score 5.6). Genes: ltbR (AAur_2487): Leucine and tryptophan biosynthesis transcriptional regulator LtbR, IclR family.
- leuC-leuD. Site: CGTCTCAATATCTGAGATG at -153 (score 5.6). Genes: leuC (AAur_2486): 3-isopropylmalate dehydratase large subunit (EC 4.2.1.33); leuD (AAur_2485): 3-isopropylmalate dehydratase small subunit (EC 4.2.1.33).
